motuporin (cpd22657) in ModelSEED biochemistry

formula C40H61N5O10, charge -2, mass 773.0; SMILES CC[C@H]1C(=O)N[C@@H](C(=O)[O-])[C@H](C)C(=O)N[C@@H](C(C)C)C(=O)N[C@@H](CCC(C)C[C@H](C)[C@H](Cc2ccccc2)OC)[C@H](C)C(=O)N[C@@H](C(=O)[O-])CCC(=O)N1C; InChIKey MESJISIEDVKBAM-AUGMYIQTSA-L

Synonyms: nodularin V

MetaCyc CPD-10388

Formed in:
- H2O [inside] + ATP [inside] + motuporin [outside] => ADP [inside] + Phosphate [inside] + H+ [inside] + motuporin [inside] (rxn18611, EC 3.6.3.23)